# Targets of MAC1

Organism: Saccharomyces cerevisiae S288C
Source: Saccharomyces Genome Database

Activated targets (6):
- IRC7 (YFR055W), cysteine-S-conjugate beta-lyase IRC7
- REE1 (YJL217W), Ree1p
- FRE1 (YLR214W), ferric/cupric-chelate reductase
- CTR3 (YLR411W), high-affinity Cu transporter CTR3
- FRE7 (YOL152W), putative ferric-chelate reductase
- CTR1 (YPR124W), high-affinity Cu transporter CTR1

Regulator gene: YMR021C, Mac1p
